MNXR182169: mannitol-1-phosphate dehydrogenase

Reaction: beta-D-fructose 6-phosphate (MNXM1107898) + H(+) (MNXM1) + NADPH (MNXM738702) = NADP(+) (MNXM5) + D-mannitol 1-phosphate (MNXM90126)
Mass and charge balanced.
Compounds:
- beta-D-fructose 6-phosphate (MNXM1107898; chebi:57634), C6H11O9P, charge -2, SMILES O=P([O-])([O-])OC[C@H]1O[C@](O)(CO)[C@@H](O)[C@@H]1O
- H(+) (MNXM1; mnx:PROTON), H, charge 1, SMILES [H+]
- NADPH (MNXM738702; chebi:57783), C21H26N7O17P3, charge -4, SMILES NC(=O)C1=CN([C@@H]2O[C@H](COP(=O)([O-])OP(=O)([O-])OC[C@H]3O[C@@H](N4C=NC5=C4N=CN=C5N)[C@H](OP(=O)([O-])[O-])[C@@H]3O)[C@@H](O)[C@H]2O)C=CC1
- NADP(+) (MNXM5; chebi:58349), C21H25N7O17P3, charge -3, SMILES NC(=O)C1=CC=C[N+]([C@@H]2O[C@H](COP(=O)([O-])OP(=O)([O-])OC[C@H]3O[C@@H](N4C=NC5=C4N=CN=C5N)[C@H](OP(=O)([O-])[O-])[C@@H]3O)[C@@H](O)[C@H]2O)=C1
- D-mannitol 1-phosphate (MNXM90126; chebi:61381), C6H13O9P, charge -2, SMILES O=P([O-])([O-])OC[C@@H](O)[C@@H](O)[C@H](O)[C@H](O)CO
EC numbers: 1.1.1.-

The same reaction in each source database:
- ModelSEED rxn37081 (mannitol-1-phosphate dehydrogenase; RXN-11508.c.metaexp.NADP_NADPH): NADP + D-mannitol, 1-(dihydrogenphosphate) = NADPH + H+ + beta-D-Fructose 6-phosphate
